Candidate Homo sapiens genes, from OCR of the figure and alias matching: CD44, SRC, FOXP3, STAT3, SOX9, SP1

Caption: Hyaluronan-mediated signaling pathways involved in inflammation and tissue remodeling (Abbreviations: CD44—cluster of differentiation 44, TLR—toll-like receptor, RHAMM—receptor for hyaluronic acid-mediated motility, LYVE-1—lymphatic vessel endothelial hyaluronan receptor-1, TRAP—TRAF-associated protein, MAPK—mitogen-activated protein kinase, FAK—focal adhesion kinase, ROCK—rho-associated protein kinase, Src—Src family kinases, PI3K—phosphoinositide 3-kinase, Akt—protein kinase B, IKK—IκB kinase, IkB—inhibitor of NF-κB, ERK ½—extracellular signal-regulated kinases ½, RAR—retinoic acid receptor, RXR—retinoid X receptor, Sp-1—specificity protein-1, HIF-1α/HIF-3α—hypoxia-inducible factors, Sox9—SRY-box transcription factor 9, STAT3—signal transducer and activator of transcription 3, FoxP3—forkhead box P3, Nrf2—nuclear factor erythroid 2, NF-κB—nuclear factor kappa-B, Rac = Ras-related C3 botulinum toxin substrate, Ras = rat sarcoma). Image generated with BioRender.com. Hyaluronic acid is a linear glycosaminoglycan composed of repeating disaccharide units of D-glucuronic acid and N-acetyl-D-glucosamine
Paper: The Emerging Role of Hyaluronic Acid as a Multifunctional Regenerative Agent in Periodontal Healing. Andrei-Mario Bădărău-Șuster, et al. Gels. 2026 Mar;12(3). PMC13024987, F1
Pathway figure: Emerging Role of Hyaluronic Acid as a Multifunctional Regenerative Agent in Periodontal Healing
